Peptidoglycan biosynthesis in Desulfitobacterium hafniense (strain DSM 10664 / DCB-2)

Class: Cell wall biogenesis

Member: Phospho-N-acetylmuramoyl-pentapeptide-transferase, gene mraY (Dhaf_4066), UniProt B8FT59, EC 2.7.8.13
  UDP-N-acetyl-alpha-D-muramoyl-L-alanyl-gamma-D-glutamyl-meso-2,6-diaminopimeloyl-D-alanyl-D-alanine + di-trans,octa-cis-undecaprenyl phosphate = di-trans,octa-cis-undecaprenyl diphospho-N-acetyl-alpha-D-muramoyl-L-alanyl-D-glutamyl-meso-2,6-diaminopimeloyl-D-alanyl-D-alanine + UMP [RHEA:28386]
  Cofactors: Mg(2+)
  Location: Cell membrane; Multi-pass membrane protein
  Evidence for the pathway: by sequence model
Member: UDP-N-acetylmuramoylalanine--D-glutamate ligase, gene murD (Dhaf_4065), UniProt B8FT58, EC 6.3.2.9
  UDP-N-acetyl-alpha-D-muramoyl-L-alanine + D-glutamate + ATP = UDP-N-acetyl-alpha-D-muramoyl-L-alanyl-D-glutamate + ADP + phosphate + H(+) [RHEA:16429]
  Location: Cytoplasm
  Evidence for the pathway: by sequence model
Member: UDP-N-acetylglucosamine--N-acetylmuramyl-(pentapeptide) pyrophosphoryl-undecaprenol N-acetylglucosamine transferase, gene murG (Dhaf_4063), UniProt B8FT56, EC 2.4.1.227
  di-trans,octa-cis-undecaprenyl diphospho-N-acetyl-alpha-D-muramoyl-L-alanyl-D-glutamyl-meso-2,6-diaminopimeloyl-D-alanyl-D-alanine + UDP-N-acetyl-alpha-D-glucosamine = di-trans,octa-cis-undecaprenyl diphospho-[N-acetyl-alpha-D-glucosaminyl-(1->4)]-N-acetyl-alpha-D-muramoyl-L-alanyl-D-glutamyl-meso-2,6-diaminopimeloyl-D-alanyl-D-alanine + UDP + H(+) [RHEA:31227]
  Location: Cell membrane; Peripheral membrane protein; Cytoplasmic side
  Function: Cell wall formation. Catalyzes the transfer of a GlcNAc subunit on undecaprenyl-pyrophosphoryl-MurNAc-pentapeptide (lipid intermediate I) to form undecaprenyl-pyrophosphoryl-MurNAc-(pentapeptide)GlcNAc (lipid intermediate II).
  Evidence for the pathway: by sequence model
